Pyrantel
Caenorhabditis elegans, Comparative Toxicogenomics Database, MeSH D011715

Interactions in context:
- BRE-2 protein affects the susceptibility to Pyrantel (PMID 20231450)
- BRE-5 protein affects the susceptibility to Pyrantel (PMID 20231450)
- LEV-8 protein affects the susceptibility to Pyrantel (PMID 20231450)
